Organism: Homo sapiens
Category: Metabolic

Description
Metabolites of Netupitant are predicted with biotransformer.

Proteins
Cytochrome P450 3A4 (CYP3A4, P08684)

Compounds and other labels in the diagram
Liver

References
PMID 35536252

Pathway: Netupitant Predicted Metabolism Pathway (PW176395)